nucleolus and neural progenitor protein
KEGG ortholog K27075
Symbol: NEPRO

Diseases
- Anauxetic dysplasia (H01967)

Functional classification
- KEGG Orthology (KO) > Not Included in Pathway or Brite > Unclassified: signaling and cellular processes > Signaling proteins

Genes in model organisms
- Homo sapiens (human): RMP64
- Mus musculus (house mouse): Rmp64
- Drosophila melanogaster (fruit fly): CG14174
- Arabidopsis thaliana (thale cress): AT1G50910
- Rattus norvegicus (rat): Rmp64
- Danio rerio (zebrafish): rmp64
- Oryza sativa japonica (Japanese rice): 4347502

References
- Muroyama Y and Saito T. Identification of Nepro, a gene required for the maintenance of neocortex neural progenitor cells downstream of Notch. Development 136:3889-93 (2009) PMID:19906856
